MNXR102023: Transport into the mitochondria (carnitine)

Reaction: Nervonyl carnitine (MNXM8942) [side 1] = Nervonyl carnitine (MNXM8942) [side 2]
Mass and charge balanced. Transport between compartments.
Compounds:
- Nervonyl carnitine (MNXM8942; biggM:nrvnccrn), C31H59NO4, charge 0, SMILES CCCCCCCCC=CCCCCCCCCCCCCCC(=O)O[C@@H](CC(=O)[O-])C[N+](C)(C)C

The same reaction in each source database:
- BiGG NRVNCCRNt (Transport into the mitochondria (carnitine)): Nervonyl carnitine [mitochondrion] = Nervonyl carnitine [cytosol]
